MNXR157265: Fatty acid CoA ligase Phenyl nonanoate transport via vectoral Co A coupling

Reaction: PMF (MNXM01) [side 1] + 9 Phenylnonanoic acid (MNXM1093969) [side 1] + ATP (MNXM3) [side 2] + CoA (MNXM727276) [side 2] = PMF (MNXM01) [side 2] + Phenyl nonanoyl CoA Phe C90CoA (MNXM1094013) [side 2] + diphosphate (MNXM11) [side 2] + AMP (MNXM728294) [side 2]
Not balanced or not checked. Transport between compartments.

The same reaction in each source database:
- BiGG FACOALP90t2pp (Fatty acid CoA ligase Phenyl nonanoate transport via vectoral Co A coupling): AMP C10H12N5O7P [cytosol] + H+ [cytosol] + Diphosphate [cytosol] + Phenyl nonanoyl CoA  Phe C90CoA [cytosol] = ATP C10H12N5O13P3 [cytosol] + Coenzyme A [cytosol] + H+ [periplasm] + 9 Phenylnonanoic acid [periplasm]
